Curated chemical-gene interactions, Comparative Toxicogenomics Database
Organism: Rattus norvegicus

The compound results in decreased expression of mRNA:
- Scgb2a1 (PMID 17310080)

Interactions in context:
- the compound inhibits the reaction [Dihydrotestosterone binds to and results in increased activity of SCGB2A1 protein] (PMID 17310080)

Compound: N-(3,5-dichlorophenyl)succinimide (MeSH C007352)
